Left side:
- ML-236C carboxylate: CHEBI:142047; formula C18H27O4, charge -1; SMILES C[C@H]1C=CC2=CCCC[C@@H]2[C@H]1CC[C@@H](O)C[C@@H](O)CC(=O)[O-]
- reduced [NADPH--hemoprotein reductase]: GENERIC:11964; reactive part FMNH2 (CHEBI:57618)
- O2 [dioxygen]: CHEBI:15379; formula O2, charge 0; SMILES O=O
Right side:
- ML-236A carboxylate: CHEBI:142048; formula C18H27O5, charge -1; SMILES C[C@H]1C=CC2=CCC[C@H](O)[C@@H]2[C@H]1CC[C@@H](O)C[C@@H](O)CC(=O)[O-]
- oxidized [NADPH--hemoprotein reductase]: GENERIC:11965; reactive part FMN (CHEBI:58210)
- H2O [water]: CHEBI:15377; formula H2O, charge 0; SMILES O
- H(+) [hydron]: CHEBI:15378; formula H, charge 1; SMILES [H+]
Reaction SMILES (left to right): [H][C@]12CCCC=C1/C=C\[C@H](C)[C@@H]2CC[C@@H](O)C[C@@H](O)CC(=O)[O-].CC1=C(C)C=C2C(=C1)NC1=C(NC(=O)NC1=O)N2C[C@H](O)[C@H](O)[C@H](O)COP(=O)([O-])[O-].O=O>>[H][C@@]12C(=CCC[C@@H]1O)/C=C\[C@H](C)[C@@H]2CC[C@@H](O)C[C@@H](O)CC(=O)[O-].CC1=C(C)C=C2C(=C1)/N=C1/C(=O)[N-]C(=O)N=C1N2C[C@H](O)[C@H](O)[C@H](O)COP(=O)([O-])[O-].[H]O[H].[H+]
Status: approved, chemically balanced.

Enzymes curated in Swiss-Prot (1 proteins, 1 organisms):
- Penicillium citrinum: mlcC, Dihydro-ML-236C monooxygenase mlcC (Q8J0F6; curator inference)

Literature: PMID:15034683, PMID:12172803

These participants make up RHEA:57632: ML-236C carboxylate + reduced [NADPH--hemoprotein reductase] + O2 = ML-236A carboxylate + oxidized [NADPH--hemoprotein reductase] + H2O + H(+)
